Regulon: LexA regulon
Species: Cyanothece sp. PCC 8801
Database: RegPrecise 3
Biological process: SOS response
Effector: DNA damage
Regulator family: LexA
Regulator locus tag: PCC8801_2186
Regulog: LexA - Cyanobacteria
Regulator type: Transcription factor
Regulation mode: repressor
Size: 2 genes in 2 operons
Method: comparative genomics reconstruction; positions are relative to the first gene's start codon

Regulated operons:
Operon SYNPCC7002_A0856
  Site: ACTACACTTGTATT at -47 (score 4.4)
  SYNPCC7002_A0856 (PCC8801_1259): Conserved hypothetical protein, no COGs
Operon lexA
  Site: AGTACTTATGTTCG at -75 (score 4.3)
  lexA (PCC8801_2186): SOS-response repressor and protease LexA (EC 3.4.21.88)
